A KEGG ortholog group

[Reactions catalysed]
- Benzene + Oxygen + NADH + H+ <=> cis-1,2-Dihydrobenzene-1,2-diol + NAD+ (R03543)
- Toluene + Oxygen + NADH + H+ <=> Toluene-cis-dihydrodiol + NAD+ (R03559)
- 1,4-Dichlorobenzene + Oxygen + NADH + H+ <=> 3,6-Dichloro-cis-1,2-dihydroxycyclohexa-3,5-diene + NAD+ (R05429)
- 1,2,4-Trichlorobenzene + NADH + H+ + Oxygen <=> 3,4,6-Trichloro-cis-1,2-dihydroxycyclohexa-3,5-diene + NAD+ (R06831)
- Chlorobenzene + Oxygen + NADH + H+ <=> 3-Chloro-cis-1,2-dihydroxycyclohexa-3,5-diene + NAD+ (R06856)
- Trichloroethene + Oxygen + H2O + NADH + H+ <=> Glyoxylate + 3 Hydrochloric acid + NAD+ (R09151)
- Trichloroethene + Oxygen + 2 H2O + NADH + H+ <=> 2 Formate + 3 Hydrochloric acid + NAD+ (R09152)

[Pathways]
- Chlorocyclohexane and chlorobenzene degradation (map00361)
- Benzoate degradation (map00362)
- Toluene degradation (map00623)
- Chloroalkane and chloroalkene degradation (map00625)
- Metabolic pathways (map01100)
- Microbial metabolism in diverse environments (map01120)
- Degradation of aromatic compounds (map01220)

[Modules]
- Benzene/toluene degradation, benzene => catechol / toluene => 3-methylcatechol (M00547)

[Functional classification]
- Dioxygenases [br01602.html] > Dioxygenases in aromatic ring cleavage

Name of this ortholog: benzene/toluene/chlorobenzene dioxygenase ferredoxin component
KEGG ortholog K18089
Symbol: todB, tcbAc

[Cross-references]
- COG: COG2146

[References]
- Werlen C et al. The broad substrate chlorobenzene dioxygenase and cis-chlorobenzene dihydrodiol dehydrogenase of Pseudomonas sp. strain P51 are linked evolutionarily to the enzymes for benzene and toluene degradation. J Biol Chem 271:4009-16 (1996) PMID:8626733
